androgen (Homo sapiens): relations recorded in Comparative Toxicogenomics Database

androgen is used to produce 17beta-estradiol.
androgen reacts with estrone.